Protein: KIF1C (kinesin family member 1C)
Species: Homo sapiens
Database: PhosphoSitePlus regulatory sites
Protein type: Microtubule-binding; Motor
UniProt: O43896

Modified sites with a known effect (4):
- Y654 phosphorylation: LQDLENQyRKEKEEA | function: molecular association, regulation; intracellular localization | process: carcinogenesis, induced; cell motility, induced | protein binding: PTPN21 (induced) | PMID 35654143
- Y671 phosphorylation: LLEQQRLyADSDSGD | function: molecular association, regulation; intracellular localization | process: carcinogenesis, induced; cell motility, induced | protein binding: PTPN21 (induced) | PMID 35654143
- Y726 phosphorylation: RRAPRRVyQIPQRRR | function: molecular association, regulation; intracellular localization | process: carcinogenesis, induced; cell motility, induced | protein binding: PTPN21 (induced) | PMID 35654143
- Y757 phosphorylation: QAVKEICyEVALADF | function: molecular association, regulation; intracellular localization | process: carcinogenesis, induced; cell motility, induced | protein binding: PTPN21 (induced) | PMID 35654143
